Targets of MSN2 (part 1 of 2)
Saccharomyces cerevisiae S288C, Saccharomyces Genome Database

Regulator gene: YMR037C, stress-responsive transcriptional activator MSN2

Targets (381):
- SNR18 (snR18), ncRNA: chromatin immunoprecipitation-chip
- YNCE0012W (tE(UUC)E1), tRNA-Glu: chromatin immunoprecipitation-chip
- YNCP0023W (tG(GCC)P2), tRNA-Gly: chromatin immunoprecipitation-chip
- EFB1 (YAL003W), translation elongation factor 1 subunit beta: chromatin immunoprecipitation-chip
- SSA1 (YAL005C), Hsp70 family ATPase SSA1: chromatin immunoprecipitation-chip, cellular response to heat; chromatin immunoprecipitation-chip
- ATS1 (YAL020C), Ats1p: chromatin immunoprecipitation-chip, cellular response to heat
- FRT2 (YAL028W), Frt2p: chromatin immunoprecipitation-chip, cellular response to heat
- GCV3 (YAL044C), glycine decarboxylase subunit H: chromatin immunoprecipitation-chip, cellular response to heat
- YAL065C, uncharacterized protein: chromatin immunoprecipitation-chip, cellular response to heat
- YAT1 (YAR035W), carnitine O-acetyltransferase YAT1: chromatin immunoprecipitation-chip, cellular response to heat
- MCM2 (YBL023C), MCM DNA helicase complex subunit MCM2: chromatin immunoprecipitation-chip, cellular response to heat
- PRE7 (YBL041W), proteasome core particle subunit beta 6: chromatin immunoprecipitation-chip, cellular response to heat
- YBL044W, uncharacterized protein: chromatin immunoprecipitation-chip, cellular response to heat
- ECM21 (YBL101C), Ecm21p: chromatin immunoprecipitation-chip, cellular response to heat
- YBL111C, uncharacterized protein: chromatin immunoprecipitation-chip, cellular response to heat
- SCO2 (YBR024W), putative thioredoxin peroxidase SCO2: chromatin immunoprecipitation-chip, cellular response to heat
- OLA1 (YBR025C), Obg-like ATPase: chromatin immunoprecipitation-chip, cellular response to heat
- BAP2 (YBR068C), branched-chain amino acid permease BAP2: chromatin immunoprecipitation-chip, cellular response to heat
- HSP26 (YBR072W), chaperone protein HSP26: chromatin immunoprecipitation-chip, cellular response to heat
- YBR085C-A, uncharacterized protein: chromatin immunoprecipitation-chip
- POL30 (YBR088C), proliferating cell nuclear antigen: chromatin immunoprecipitation-chip, cellular response to heat
- PBY1 (YBR094W), putative tubulin tyrosine ligase: chromatin immunoprecipitation-chip, cellular response to heat
- ATG42 (YBR139W), carboxypeptidase C: chromatin immunoprecipitation-chip, cellular response to heat
- BMT2 (YBR141C), 25S rRNA (adenine2142-N1)-methyltransferase: chromatin immunoprecipitation-chip, cellular response to heat
- POP7 (YBR167C), ribonuclease P/MRP protein subunit POP7: chromatin immunoprecipitation-chip
- PEX32 (YBR168W), Pex32p: chromatin immunoprecipitation-chip
- DER1 (YBR201W), derlin: chromatin immunoprecipitation-chip, cellular response to heat
- KTR3 (YBR205W), mannosyltransferase KTR3: chromatin immunoprecipitation-chip, cellular response to heat
- ISW1 (YBR245C), chromatin-remodeling ATPase ISW1: chromatin immunoprecipitation-chip, cellular response to heat
- DUT1 (YBR252W), bifunctional dITP/dUTP diphosphatase: chromatin immunoprecipitation-chip, cellular response to heat
- PCA1 (YBR295W), cation-transporting P-type ATPase PCA1: chromatin immunoprecipitation-chip, cellular response to heat
- MAL32 (YBR299W), alpha-glucosidase MAL32: chromatin immunoprecipitation-chip, cellular response to heat
- BUD3 (YCL014W), Bud3p: chromatin immunoprecipitation-chip, cellular response to heat
- GID7 (YCL039W), glucose-induced degradation complex subunit GID7: chromatin immunoprecipitation-chip, cellular response to heat
- CIT2 (YCR005C), citrate (Si)-synthase CIT2: chromatin immunoprecipitation-chip, cellular response to heat
- ADP1 (YCR011C), putative ATP-dependent permease ADP1: chromatin immunoprecipitation-chip
- PGK1 (YCR012W), phosphoglycerate kinase: chromatin immunoprecipitation-chip
- HSP30 (YCR021C), Hsp30p: chromatin immunoprecipitation-chip; microarray RNA expression level
- IMG2 (YCR071C), mitochondrial 54S ribosomal protein mL49 IMG2: chromatin immunoprecipitation-chip, cellular response to heat
- GPD1 (YDL022W), glycerol-3-phosphate dehydrogenase (NAD(+)) GPD1: chromatin immunoprecipitation-chip, cellular response to heat
- YDL114W, short-chain dehydrogenase/reductase: chromatin immunoprecipitation-chip, cellular response to heat
- HNT1 (YDL125C), adenosine 5'-monophosphoramidase: chromatin immunoprecipitation-chip, cellular response to heat
- SRF1 (YDL133W), phospholipase D regulator: chromatin immunoprecipitation-chip, cellular response to heat
- SAS10 (YDL153C), rRNA-processing protein SAS10: chromatin immunoprecipitation-chip, cellular response to heat
- NRP1 (YDL167C), Nrp1p: chromatin immunoprecipitation-chip, cellular response to heat
- UGX2 (YDL169C), Ugx2p: chromatin immunoprecipitation-chip, cellular response to heat
- MRPL11 (YDL202W), mitochondrial 54S ribosomal protein uL10m MRPL11: chromatin immunoprecipitation-chip, cellular response to heat
- GLE1 (YDL207W), nucleoporin GLE1: chromatin immunoprecipitation-chip, cellular response to heat
- RRI1 (YDL216C), COP9 signalosome catalytic subunit RRI1: chromatin immunoprecipitation-chip, cellular response to heat
- WHI4 (YDL224C), Whi4p: chromatin immunoprecipitation-chip, cellular response to heat
- PST2 (YDR032C), flavodoxin-like fold family protein: chromatin immunoprecipitation-chip, cellular response to heat; chromatin immunoprecipitation-chip
- MRH1 (YDR033W), Mrh1p: chromatin immunoprecipitation-chip
- RSM10 (YDR041W), mitochondrial 37S ribosomal protein uS10m RSM10: chromatin immunoprecipitation-chip, cellular response to heat
- HEM13 (YDR044W), coproporphyrinogen oxidase: chromatin immunoprecipitation-chip, cellular response to heat
- TPI1 (YDR050C), triose-phosphate isomerase TPI1: chromatin immunoprecipitation-chip
- PPH3 (YDR075W), phosphoprotein phosphatase PP4 catalytic subunit PPH3: chromatin immunoprecipitation-chip, cellular response to heat
- TVP23 (YDR084C), Tvp23p: chromatin immunoprecipitation-chip
- VTC5 (YDR089W), Vtc5p: chromatin immunoprecipitation-chip, cellular response to heat
- FOB1 (YDR110W), replication fork barrier binding protein FOB1: chromatin immunoprecipitation-chip, cellular response to heat
- MRX16 (YDR132C), Mrx16p: chromatin immunoprecipitation-chip
- ENT5 (YDR153C), Ent5p: chromatin immunoprecipitation-chip, cellular response to heat
- SSY1 (YDR160W), Ssy1p: chromatin immunoprecipitation-chip, cellular response to heat
- HSP42 (YDR171W), heat shock protein HSP42: chromatin immunoprecipitation-chip
- YDR182W-A, uncharacterized protein: chromatin immunoprecipitation-chip, cellular response to heat
- ATC1 (YDR184C), Atc1p: chromatin immunoprecipitation-chip, cellular response to heat
- RTN1 (YDR233C), Rtn1p: chromatin immunoprecipitation-chip, cellular response to heat
- MNN10 (YDR245W), alpha-1,6-mannosyltransferase: chromatin immunoprecipitation-chip, cellular response to heat
- YDR249C, uncharacterized protein: chromatin immunoprecipitation-chip, cellular response to heat
- HSP78 (YDR258C), chaperone ATPase HSP78: chromatin immunoprecipitation-chip
- PMP3 (YDR276C), Pmp3p: chromatin immunoprecipitation-chip, cellular response to heat
- OMS1 (YDR316W), putative RNA methyltransferase: chromatin immunoprecipitation-chip, cellular response to heat
- YCG1 (YDR325W), condensin subunit YCG1: chromatin immunoprecipitation-chip, cellular response to heat
- HXT6 (YDR343C), hexose transporter HXT6: chromatin immunoprecipitation-chip, cellular response to heat
- HXT3 (YDR345C), hexose transporter HXT3: chromatin immunoprecipitation-chip, cellular response to heat
- TRP4 (YDR354W), anthranilate phosphoribosyltransferase: chromatin immunoprecipitation-chip, cellular response to heat
- IAT4 (YDR391C), Iat4p: chromatin immunoprecipitation-chip, cellular response to heat
- PDR15 (YDR406W), ATP-binding cassette multidrug transporter PDR15: chromatin immunoprecipitation-chip, cellular response to heat
- YHP1 (YDR451C), Yhp1p: chromatin immunoprecipitation-chip, cellular response to heat
- TFB3 (YDR460W), TFIIH/NER complex subunit TFB3: chromatin immunoprecipitation-chip, cellular response to heat
- UGO1 (YDR470C), mitofusin complex protein UGO1: chromatin immunoprecipitation-chip, cellular response to heat
- VPS60 (YDR486C), Vps60p: chromatin immunoprecipitation-chip, cellular response to heat
- RIB3 (YDR487C), 3,4-dihydroxy-2-butanone-4-phosphate synthase RIB3: chromatin immunoprecipitation-chip, cellular response to heat
- SAM2 (YDR502C), methionine adenosyltransferase SAM2: chromatin immunoprecipitation-chip, cellular response to heat
- EMI2 (YDR516C), putative glucokinase: chromatin immunoprecipitation-chip, cellular response to heat
- AGE1 (YDR524C), GTPase-activating protein AGE1: chromatin immunoprecipitation-chip
- YDR524C-B, uncharacterized protein: chromatin immunoprecipitation-chip
- YDR524W-C, uncharacterized protein: chromatin immunoprecipitation-chip
- SNA2 (YDR525W-A), Sna2p: chromatin immunoprecipitation-chip, cellular response to heat; chromatin immunoprecipitation-chip
- RBA50 (YDR527W), Rba50p: chromatin immunoprecipitation-chip
- IRC22 (YEL001C), Irc22p: chromatin immunoprecipitation-chip, cellular response to heat
- VAB2 (YEL005C), Vab2p: chromatin immunoprecipitation-chip, cellular response to heat
- GLC3 (YEL011W), 1,4-alpha-glucan branching enzyme: chromatin immunoprecipitation-chip, cellular response to heat
- NPP2 (YEL016C), nucleotide diphosphatase/phosphodiesterase NPP2: chromatin immunoprecipitation-chip, cellular response to heat
- PXP1 (YEL020C), putative indolepyruvate decarboxylase family protein: chromatin immunoprecipitation-chip, cellular response to heat
- CYC7 (YEL039C), cytochrome c isoform 2: chromatin immunoprecipitation-chip, cellular response to heat
- AVT2 (YEL064C), Avt2p: chromatin immunoprecipitation-chip, cellular response to heat
- TIR1 (YER011W), GPI-anchored mannoprotein: chromatin immunoprecipitation-chip, cellular response to heat
- SAH1 (YER043C), adenosylhomocysteinase: chromatin immunoprecipitation-chip, cellular response to heat
- PIC2 (YER053C), Cu/Pi carrier: chromatin immunoprecipitation-chip, cellular response to heat
- MRX1 (YER077C), Mrx1p: chromatin immunoprecipitation-chip, cellular response to heat
- DNF1 (YER166W), aminophospholipid-translocating P4-type ATPase DNF1: chromatin immunoprecipitation-chip, cellular response to heat
- BMH1 (YER177W), 14-3-3 family protein BMH1: chromatin immunoprecipitation-chip
- HSP12 (YFL014W), lipid-binding protein HSP12: chromatin immunoprecipitation-chip, cellular response to heat
- MDJ1 (YFL016C), Mdj1p: chromatin immunoprecipitation-chip, cellular response to heat
- HAC1 (YFL031W), transcription factor HAC1: chromatin immunoprecipitation-chip, cellular response to heat
- TUB2 (YFL037W), beta-tubulin: chromatin immunoprecipitation-chip, cellular response to heat
- AAD6 (YFL056C), pseudo: chromatin immunoprecipitation-chip, cellular response to heat
- DDI2 (YFL061W), cyanamide hydratase: chromatin immunoprecipitation-chip, cellular response to heat
- YFL065C, uncharacterized protein: chromatin immunoprecipitation-chip, cellular response to heat
- RPN11 (YFR004W), proteasome regulatory particle lid subunit RPN11: chromatin immunoprecipitation-chip, cellular response to heat
- GSY1 (YFR015C), glycogen (starch) synthase GSY1: chromatin immunoprecipitation-chip, cellular response to heat
- PTR3 (YFR029W), Ptr3p: chromatin immunoprecipitation-chip, cellular response to heat
- MET10 (YFR030W), sulfite reductase subunit alpha: chromatin immunoprecipitation-chip, cellular response to heat
- YFR057W, uncharacterized protein: chromatin immunoprecipitation-chip, cellular response to heat
- LEU1 (YGL009C), 3-isopropylmalate dehydratase LEU1: chromatin immunoprecipitation-chip, cellular response to heat
- YGL039W, carbonyl reductase (NADPH-dependent): chromatin immunoprecipitation-chip, cellular response to heat
- RIM8 (YGL045W), Rim8p: chromatin immunoprecipitation-chip, cellular response to heat
- MST27 (YGL051W), DUP240 family protein MST27: chromatin immunoprecipitation-chip, cellular response to heat
- MF(ALPHA)2 (YGL089C), Mf(Alpha)2p: microarray RNA expression level
- TOS8 (YGL096W), Tos8p: chromatin immunoprecipitation-chip
- YGK1 (YGL101W), 5'-deoxynucleotidase: chromatin immunoprecipitation-chip, cellular response to heat
- CDC20 (YGL116W), ubiquitin-protein transferase activating protein CDC20: chromatin immunoprecipitation-chip, cellular response to heat
- SAE2 (YGL175C), ssDNA endodeoxyribonuclease SAE2: chromatin immunoprecipitation-chip, cellular response to heat
- ARO8 (YGL202W), bifunctional 2-aminoadipate transaminase/aromatic-amino-acid:2-oxoglutarate transaminase: chromatin immunoprecipitation-chip, cellular response to heat
- KAP114 (YGL241W), karyopherin KAP114: chromatin immunoprecipitation-chip, cellular response to heat
- GUS1 (YGL245W), glutamate--tRNA ligase GUS1: chromatin immunoprecipitation-chip, cellular response to heat
- MTL1 (YGR023W), Mtl1p: chromatin immunoprecipitation-chip, cellular response to heat
- FMP48 (YGR052W), protein kinase FMP48: chromatin immunoprecipitation-chip
- YGR054W, translation initiation factor 2A: chromatin immunoprecipitation-chip, cellular response to heat
- VHT1 (YGR065C), Vht1p: chromatin immunoprecipitation-chip, cellular response to heat
- ENV11 (YGR071C), Env11p: chromatin immunoprecipitation-chip
- UPF3 (YGR072W), Upf3p: chromatin immunoprecipitation-chip
- PDC6 (YGR087C), indolepyruvate decarboxylase 6: chromatin immunoprecipitation-chip
- CTT1 (YGR088W), catalase T: chromatin immunoprecipitation-chip
- YGR146C-A, uncharacterized protein: chromatin immunoprecipitation-chip, cellular response to heat
- CHO2 (YGR157W), phosphatidylethanolamine N-methyltransferase: chromatin immunoprecipitation-chip, cellular response to heat
- RTS3 (YGR161C), Rts3p: chromatin immunoprecipitation-chip, cellular response to heat
- YGR161W-C, uncharacterized protein: chromatin immunoprecipitation-chip, cellular response to heat
- HGH1 (YGR187C), Hgh1p: chromatin immunoprecipitation-chip, cellular response to heat
- BUB1 (YGR188C), protein kinase BUB1: chromatin immunoprecipitation-chip, cellular response to heat
- TDH3 (YGR192C), glyceraldehyde-3-phosphate dehydrogenase (phosphorylating) TDH3: chromatin immunoprecipitation-chip, cellular response to heat; chromatin immunoprecipitation-chip
- PDX1 (YGR193C), Pdx1p: chromatin immunoprecipitation-chip, cellular response to heat
- MGA1 (YGR249W), Mga1p: chromatin immunoprecipitation-chip
- COQ6 (YGR255C), putative N,N-dimethylaniline monooxygenase COQ6: chromatin immunoprecipitation-chip
- GND2 (YGR256W), phosphogluconate dehydrogenase (decarboxylating) GND2: chromatin immunoprecipitation-chip
- MAL12 (YGR292W), alpha-glucosidase MAL12: chromatin immunoprecipitation-chip, cellular response to heat
- PAU12 (YGR294W), seripauperin PAU12: chromatin immunoprecipitation-chip, cellular response to heat
- YRF1-3 (YGR296W), Y' element ATP-dependent helicase protein 1 copy 3: chromatin immunoprecipitation-chip, cellular response to heat
- RPL14B (YHL001W), 60S ribosomal protein eL14 RPL14B: chromatin immunoprecipitation-chip, cellular response to heat
- YHL008C, uncharacterized protein: chromatin immunoprecipitation-chip, cellular response to heat
- AIM17 (YHL021C), Aim17p: microarray RNA expression level
- YHR007C-A, uncharacterized protein: chromatin immunoprecipitation-chip, cellular response to heat
- DOG2 (YHR043C), 2-deoxyglucose-6-phosphatase: chromatin immunoprecipitation-chip, cellular response to heat
- RRP3 (YHR065C), RNA-dependent ATPase RRP3: chromatin immunoprecipitation-chip, cellular response to heat
- PPE1 (YHR075C), phosphoprotein phosphatase methylesterase 1: chromatin immunoprecipitation-chip, cellular response to heat
- LAM4 (YHR080C), Lam4p: chromatin immunoprecipitation-chip, cellular response to heat
- GRE3 (YHR104W), trifunctional aldehyde reductase/xylose reductase/glucose 1-dehydrogenase (NADP(+)): chromatin immunoprecipitation-chip
- UBA4 (YHR111W), Uba4p: chromatin immunoprecipitation-chip, cellular response to heat
- OYE2 (YHR179W), NADPH dehydrogenase: chromatin immunoprecipitation-chip, cellular response to heat
- IKI1 (YHR187W), Elongator subunit IKI1: chromatin immunoprecipitation-chip, cellular response to heat
- SMN1 (YHR202W), Smn1p: chromatin immunoprecipitation-chip, cellular response to heat
- EPS1 (YIL005W), protein disulfide isomerase EPS1: chromatin immunoprecipitation-chip, cellular response to heat
- VHR1 (YIL056W), Vhr1p: chromatin immunoprecipitation-chip, cellular response to heat
- RCI37 (YIL077C), Rci37p: chromatin immunoprecipitation-chip, cellular response to heat
- YIL089W, uncharacterized protein: chromatin immunoprecipitation-chip, cellular response to heat
- SGA1 (YIL099W), glucan 1,4-alpha-glucosidase: chromatin immunoprecipitation-chip, cellular response to heat
- XBP1 (YIL101C), Xbp1p: chromatin immunoprecipitation-chip, cellular response to heat
- SHQ1 (YIL104C), Hsp90 cochaperone SHQ1: chromatin immunoprecipitation-chip, cellular response to heat
- COX5B (YIL111W), cytochrome c oxidase subunit Vb: chromatin immunoprecipitation-chip, cellular response to heat
- SIM1 (YIL123W), putative glucosidase SIM1: chromatin immunoprecipitation-chip, cellular response to heat
- DAL3 (YIR032C), ureidoglycolate hydrolase: chromatin immunoprecipitation-chip, cellular response to heat
- RPC17 (YJL011C), DNA-directed RNA polymerase III subunit RPC17: chromatin immunoprecipitation-chip, cellular response to heat
- SNX4 (YJL036W), Snx4p: chromatin immunoprecipitation-chip, cellular response to heat
- MHP1 (YJL042W), Mhp1p: chromatin immunoprecipitation-chip, cellular response to heat
- YJL052C-A, uncharacterized protein: chromatin immunoprecipitation-chip, cellular response to heat
- IKS1 (YJL057C), protein kinase IKS1: chromatin immunoprecipitation-chip, cellular response to heat
- YJL068C, S-formylglutathione hydrolase: chromatin immunoprecipitation-chip, cellular response to heat
- SIP4 (YJL089W), Sip4p: chromatin immunoprecipitation-chip, cellular response to heat
- AIM23 (YJL131C), Aim23p: chromatin immunoprecipitation-chip, cellular response to heat
- DPI8 (YJL133C-A), Dpi8p: chromatin immunoprecipitation-chip, cellular response to heat
- CIS3 (YJL158C), Cis3p: chromatin immunoprecipitation-chip, cellular response to heat
- HSP150 (YJL159W), heat shock protein HSP150: chromatin immunoprecipitation-chip, cellular response to heat
- TPK1 (YJL164C), cAMP-dependent protein kinase catalytic subunit TPK1: chromatin immunoprecipitation-chip
- NCE101 (YJL205C), Nce101p: chromatin immunoprecipitation-chip, cellular response to heat
- AVT1 (YJR001W), Avt1p: chromatin immunoprecipitation-chip
- NUP85 (YJR042W), Nup85p: chromatin immunoprecipitation-chip, cellular response to heat
- SSC1 (YJR045C), Hsp70 family ATPase SSC1: chromatin immunoprecipitation-chip
- TAH11 (YJR046W), Tah11p: chromatin immunoprecipitation-chip
- NTA1 (YJR062C), amidase: chromatin immunoprecipitation-chip, cellular response to heat
- YAE1 (YJR067C), Yae1p: chromatin immunoprecipitation-chip, cellular response to heat
- YJR096W, aldo-keto reductase superfamily protein: chromatin immunoprecipitation-chip, cellular response to heat
